A KEGG ortholog group

Reactions catalysed:
* S-Adenosyl-L-methionine + Sterigmatocystin <=> S-Adenosyl-L-homocysteine + O-Methylsterigmatocystin (R03111)
* S-Adenosyl-L-methionine + Dihydrosterigmatocystin <=> S-Adenosyl-L-homocysteine + Dihydro-O-methylsterigmatocystin (R10307)

Pathways:
* Aflatoxin biosynthesis (map00254)
* Metabolic pathways (map01100)
* Biosynthesis of secondary metabolites (map01110)

Modules:
* Aflatoxin biosynthesis, malonyl-CoA => aflatoxin B1 (M00937)

Functional classification:
* Enzymes > 2. Transferases > 2.1  Transferring one-carbon groups > 2.1.1  Methyltransferases > 2.1.1.110  this ortholog

The ortholog described above: sterigmatocystin 8-O-methyltransferase
KEGG ortholog K17650
Symbol: OMTA
EC: 2.1.1.110

Cross-references:
* GO: 0047146

References:
* Yu J et al. Comparison of the omtA genes encoding O-methyltransferases involved in aflatoxin biosynthesis from Aspergillus parasiticus and A. flavus. Gene 163:121-5 (1995) PMID:7557460
